Candidate Homo sapiens genes, from OCR of the figure and alias matching: BRCA2, TP53, BRCA1

Caption: The Hipathia program (http://hipathia.babelomics.org) detected a total of four effector circuits in two pathways, Cell Cycle and P53 signaling, that are used by both cancers to trigger DNA replication. Arrows in red represent activated circuits. Genes in red represent genes upregulated in the cancer with respect to the corresponding normal tissue; genes in blue represent downregulated genes and genes with no color were not differentially expressed. Squares at the end of the circuit represent the cell functions triggered by the circuits. A. Cell Cycle signaling pathway in KIRC with three effector circuits activated (highlighted), one of them ending in the node containing proteins CDC6, ORC3, ORC5, ORC4, ORC2, ORC1 and ORC6, the second one ending in node with proteins CDC45, MCM7, MCM6, MCM5, MCM4, MCM3 and MCM2 and the last one ending in node with proteins ORC3, ORC5, ORC4, ORC2, ORC1, ORC6, MCM7, MCM6, MCM5, MCM4, MCM3 and MCM2. B. P53 signaling pathway in BRCA with the effector circuit ending in protein RRM2B highlighted. C. Cell Cycle pathway in BRCA with the same effector circuits activated that in KIRC, but using a different set of gene activations. D. P53 signaling pathway in BRCA with the same effector circuit activated that in KIRC, but using a different set of gene activations.
Paper: High throughput estimation of functional cell activities reveals disease mechanisms and predicts relevant clinical outcomes. Marta R. Hidalgo, et al. Oncotarget. 2017 Jan 17;8(3):5160-5178. PMC5354899, F4
Pathway figure: High throughput estimation of functional cell activities reveals disease mechanisms and predicts relevant clinical outcomes
